# HEXA
Type: protein
Organism: Homo sapiens
Identifier: P06865
Protein name: Beta-hexosaminidase subunit alpha

Curated causal relations that act on it:
TFE3 (Transcription factor E3) increases the expression of HEXA by transcriptional regulation (indirect).
  Evidence (PMID 24448649): Overexpression of TFE3 in ARPE-19 cells increased the mRNA abundance of 16 of the 17 genes tested, including those encoding several subunits of the v-ATPase (ATP6V0B1, ATP6V0D1, ATP6V0D2, and ATP6V1C1), lysosomal transmembrane proteins (CD63, CLCN7, CLCN3, LAMP1, and MCOLN1), and lysosomal hydrolases (GAA, GBA, GLA, CTSA, CTSD, CTSF, CTSS, and HEXA) (Fig. 5A). Western blotting confirmed the increase in several lysosomal proteins including LAMP1, RagC (encoded by RRAGC), cathepsin D (encoded by CTSD), and ATP6V1C1 in TFE3-overexpressing cells (fig. S5A).

TFEB (Transcription factor EB) increases the expression of HEXA by transcriptional regulation (indirect).
  Evidence (PMID 19556463; Figure 1): Under aberrant lysosomal storage conditions, TFEB translocated from the cytoplasm to the nucleus, resulting in the activation of its target genes. Expression analysis of lysosomal genes after TFEB overexpression and silencing. Blue bars show the fold change of the mRNA levels of lysosomal genes in TFEB- versus pcDNA3-transfected cells.